Automatic matches of the figure's words to Homo sapiens gene names (unchecked): EGFR, PTEN, TSC2, TSC1, RHEB

Caption: A cartoon schematic showing the mTOR signaling pathway in cells. PTEN acts as a negative regulator of the PI3Kinase to Akt signaling process. Loss of function mutations of PTEN gene leads to excessive activation of Akt and downstream mTOR pathway genes.
Paper: Site Specific Genomic Alterations in a Well-Differentiated Pancreatic Neuroendocrine Tumor With High-Grade Progression. David R. Martin, et al. Pancreas. ;47(4):502-510. PMC5884111, FIGURE 6
Pathway figure: Cartoon schematic showing the mTOR signaling pathway in cells
